EC 4.2.3.149: nephthenol synthase (BRENDA)
Reaction: geranylgeranyl diphosphate + H2O = (R)-nephthenol + diphosphate
Class: Lyases > Carbon-oxygen lyases > Acting on phosphates
Synonyms: DtcycA, DtcycB

Meguro, A.; Tomita, T.; Nishiyama, M.; Kuzuyama, T. Identification and characterization of bacterial diterpene cyclases that synthesize the cembrane skeleton (2013), ChemBioChem, 14, 316-321.
Organisms: Streptomyces sp., Streptomyces sp. SANK 60404
Protein: dtcycA (M1V9Q0), dtcycB (M1VDX3) [Streptomyces sp., Streptomyces sp. SANK 60404]
Natural substrates and products: geranylgeranyl diphosphate -> (R)-nephthenol + diphosphate [Streptomyces sp., Streptomyces sp. SANK 60404]
Substrates and products: geranylgeranyl diphosphate -> (R)-nephthenol + diphosphate (the bifunctional enzyme also produces cembrene C (see EC 4.2.3.148, cembrene C synthase); product: (R)-nephthenol i.e. 2-[(1R,3E,7E,11E)-4,8,12-trimethyltetradeca-3,7,11-trien-1-yl]propan-2-ol) [Streptomyces sp., Streptomyces sp. SANK 60404]; geranylgeranyl diphosphate -> (R)-nephthenol + diphosphate (the enzyme also produces (R)-cembrene A and (1S,4E,8E,12E)-2,2,5,9,13-pentamethylcyclopentadeca-4,8,12-trien-1-ol (see EC 4.2.3.150, cembrene A synthase, and EC 4.2.3.151, pentamethylcyclopentadecatrienol synthase); product: (R)-nephthenol i.e. 2-[(1R,3E,7E,11E)-4,8,12-trimethyltetradeca-3,7,11-trien-1-yl]propan-2-ol) [Streptomyces sp., Streptomyces sp. SANK 60404]
Metals and ions: Mg2+ (required) [Streptomyces sp.]
KM: 0.0421 mM for geranylgeranyl diphosphate (pH 7.5, 30°C) [Streptomyces sp.]; 0.0937 mM for geranylgeranyl diphosphate (pH 7.5, 30°C) [Streptomyces sp.]
kcat: 0.022 s-1 for geranylgeranyl diphosphate (pH 7.5, 30°C) [Streptomyces sp.]; 0.047 s-1 for geranylgeranyl diphosphate (pH 7.5, 30°C) [Streptomyces sp.]
Subunits: homodimer (2 * 38000, SDS-PAGE) [Streptomyces sp.]; homodimer (2 * 42000, SDS-PAGE) [Streptomyces sp.]
Molecular weight: 38000 Da (2 * 38000, SDS-PAGE) [Streptomyces sp.]; 42000 Da (2 * 42000, SDS-PAGE) [Streptomyces sp.]; 69000 Da (gel filtration) [Streptomyces sp.]; 95000 Da (gel filtration) [Streptomyces sp.]
pH optimum: 7.5 (assay) [Streptomyces sp.]
Temperature optimum: 30 °C (assay at) [Streptomyces sp.]
Cloning: overexpression in Escherichia coli [Streptomyces sp.]
Names used: DtcycA (gene name. Two isozymes with this activity are isolated from the bacterium Streptomyces sp. SANK 60404. The enzyme encoded by the DtcycA gene also produces cembrene C (see EC 4.2.3.148, cembrene C synthase), while the enzyme encoded by the DtcycB gene also produces (R)-cembrene A and (1S,4E,8E,12E)-2,2,5,9,13-pentamethylcyclopentadeca-4,8,12-trien-1-ol (see EC 4.2.3.150, cembrene A synthase, and EC 4.2.3.151 (pentamethylcyclopentadecatrienol synthase))) [Streptomyces sp.]; DtcycB (gene name. The trifunctional enzyme also produces (R)-cembrene A and (1S,4E,8E,12E)-2,2,5,9,13-pentamethylcyclopentadeca-4,8,12-trien-1-ol (see EC 4.2.3.150, cembrene A synthase, and EC 4.2.3.151 (pentamethylcyclopentadecatrienol synthase))) [Streptomyces sp.]